LMNB1 (lamin B1)
Signalling relations curated in SPIKE. Organism: Homo sapiens.

- Member of: Lamins (family)
- Interacts with: HLA-B (Y2H) [PMID 17145710]; BCAR3 (Y2H) [PMID 17145710]; EXOC5 (IP) [PMID 16713569]; RTCA (Y2H) [PMID 17145710]; LMNA (IP) [PMID 7628545, 16189514]; CDK1 (IP) [PMID 16189514]; ALK (Y2H) [PMID 17145710]; LBR (IP) [PMID 16189514]; CASP3 (IP) [PMID 16189514]; TMPO (IP) [PMID 16713569]; ATG12 (Y2H) [PMID 17145710]; CASP6 (IP) [PMID 16189514]; PRPH (IP) [PMID 16189514]; PRKCB (IP) [PMID 16189514]; YWHAZ [PMID 15161933]